Tricarboxylic acid cycle in Thermoplasma acidophilum (strain ATCC 25905 / DSM 1728 / JCM 9062 / NBRC 15155 / AMRC-C165)

Class: Carbohydrate metabolism

Member: Succinate dehydrogenase hydrophobic membrane anchor subunit, gene sdhD (Ta1004), UniProt Q08717
  Cofactors: heme
  Location: Cell membrane; Multi-pass membrane protein
  Function: Membrane-anchoring subunit of succinate dehydrogenase (SDH).

Sub-pathway: isocitrate from oxaloacetate
Step 1 of 2: Citrate synthase, gene gltA (Ta0169), UniProt P21553, EC 2.3.3.16
  oxaloacetate + acetyl-CoA + H2O = citrate + CoA + H(+) [RHEA:16845]
  Regulation: Allosterically inhibited by NADH.
